Pathway: biotin biosynthesis
Organism: Legionella pneumophila (strain Lens)

Class: Cofactor biosynthesis

Member: Pimeloyl-[acyl-carrier protein] methyl ester esterase, gene bioH (lpl1554), UniProt Q5WW99, EC 3.1.1.85
  6-carboxyhexanoyl-[ACP] methyl ester + H2O = 6-carboxyhexanoyl-[ACP] + methanol + H(+) [RHEA:42700]
  Location: Cytoplasm
  Function: The physiological role of BioH is to remove the methyl group introduced by BioC when the pimeloyl moiety is complete. It allows to synthesize pimeloyl-ACP via the fatty acid synthetic pathway through the hydrolysis of the ester bonds of pimeloyl-ACP esters.
  Evidence for the pathway: by sequence model

Sub-pathway: biotin from 7,8-diaminononanoate
Step 1 of 2: ATP-dependent dethiobiotin synthetase BioD, gene bioD (lpl1553), UniProt Q5WWA0, EC 6.3.3.3
  (7R,8S)-7,8-diammoniononanoate + CO2 + ATP = (4R,5S)-dethiobiotin + ADP + phosphate + 3 H(+) [RHEA:15805]
  Cofactors: Mg(2+)
  Location: Cytoplasm
  Evidence for the pathway: by sequence model
Step 2 of 2: Biotin synthase, gene bioB (lpl1556), UniProt Q5WW97, EC 2.8.1.6
  (4R,5S)-dethiobiotin + (sulfur carrier)-SH + 2 reduced [2Fe-2S]-[ferredoxin] + 2 S-adenosyl-L-methionine = (sulfur carrier)-H + biotin + 2 5'-deoxyadenosine + 2 L-methionine + 2 oxidized [2Fe-2S]-[ferredoxin] [RHEA:22060]
  Cofactors: [4Fe-4S] cluster, [2Fe-2S] cluster
  Evidence for the pathway: by sequence model
